1,1-dimethylbutyl-1-deoxy-Delta(9)-THC
organism not stated, Comparative Toxicogenomics Database, MeSH C432747

Interactions in context:
- 1,1-dimethylbutyl-1-deoxy-Delta(9)-THC binds to and results in increased activity of CNR2 protein (PMID 19513120, 21923175, 22119709)
- [iodopravadoline binds to and results in decreased activity of CNR2 protein] which results in decreased susceptibility to 1,1-dimethylbutyl-1-deoxy-Delta(9)-THC (PMID 22119709)
